Regulatory functions of Mpro in innate immunity
The role of SARS-CoV-2 main protease in innate immune regulation: From molecular mechanisms to therapeutic implications. Yumeng Gao, et al. Acta Pharm Sin B. 2025 Sep;15(9). PMC12491685, F3

Regulatory functions of Mpro in innate immunity. Mpro regulates multiple signaling pathways involved in innate immune response. (A) RLR signaling pathway. (B) cGAS–STING signaling pathway. (C) IFN-I induced signaling pathway. (D) NF-κB pathway. (E) Inflammasome activation. (F) Other antiviral proteins

Possible Homo sapiens genes, matched automatically to the figure's text: LRPAP1, IFNAR2, IFNAR1, G3BP1, JAK1, JAK2, STAT1, TRIM25, MAVS, CGAS, NLRP1, TAB2, TAB1, TBK1, NFAT5, NLRP12, GSDME, GSDMD, IRF3, HDAC2, POLDIP3, TRMT1, BCL2, MAGED2, DCP1A, RNF20
